iEC55989_1330: Nitrogen Metabolism
Organism: Escherichia coli 55989
13 reactions and 16 genes.

1. 4-(2-Aminoethyl)-1,2-benzenediol:oxygen oxidoreductase(deaminating)(flavin-containing) (42A12BOOXpp), EC 1.4.3.4, 1.4.9.2, 1.4.3.21, 1.4.99.4
   Dopamine + H2O + O2 => 3,4-Dihydroxyphenylacetaldehyde + Hydrogen peroxide + Ammonium  (periplasm)
   Genes: tynA [EC55989_1522]
   Rhea 27949, 27947; KEGG R04300; MetaNetX MNXR94989

2. Allantoinase (ALLTN), EC 3.5.2.5
   Allantoin + H2O => Allantoate + H+  (cytosol)
   Genes: allB [EC55989_0526]
   Rhea 30822, 30821; MetaNetX MNXR95769

3. Cyanate aminohydrolase (CYNTAH), EC 4.2.1.104
   Cyanate + 3 H+ + Bicarbonate => 2 CO2 + Ammonium  (cytosol)
   Genes: cynS [EC55989_0347]
   Rhea 11123, 11122; KEGG R10079; MetaNetX MNXR138188

4. NADH:flavorubredoxin oxidoreductase (NHFRBO), EC 1.7.1.14
   H+ + NADH + 2 Nitric oxide => H2O + Nitrous oxide + NAD+  (cytosol)
   Genes: norV [EC55989_2972] and norW [EC55989_2973]
   Rhea 29610, 29609; KEGG R02492; MetaNetX MNXR101954

5. Nitric oxide dioxygenase (NODOx), EC 1.14.12.17
   NADH + 2 Nitric oxide + 2 O2 => H+ + NAD+ + 2 Nitrate  (cytosol)
   Genes: hmp [EC55989_2838]
   Rhea 19472, 19469; KEGG R05724; MetaNetX MNXR101996

6. Nitric oxide dioxygenase (NODOy), EC 1.14.12.17
   NADPH + 2 Nitric oxide + 2 O2 => H+ + NADP+ + 2 Nitrate  (cytosol)
   Genes: hmp [EC55989_2838]
   Rhea 19465, 19467; KEGG R05725; MetaNetX MNXR101997

7. Nitrate reductase (Ubiquinol-8) (NO3R1bpp)
   Nitrate [periplasm] + Ubiquinol-8 [cytosol] => H2O [periplasm] + Nitrite [periplasm] + Ubiquinone-8 [cytosol]
   Genes: (napB [EC55989_2456] and napA [EC55989_2460]) and napC [EC55989_2455] and napG [EC55989_2459] and napH [EC55989_2457]
   Rhea 29126, 29125; MetaNetX MNXR101987

8. Nitrite Reductase (Ubiquinole-8, periplasm) (NTRIR3pp)
   2 H+ [periplasm] + Nitrite [periplasm] + 3 Ubiquinol-8 [cytosol] => 2 H2O [periplasm] + Ammonium [periplasm] + 3 Ubiquinone-8 [cytosol]
   Genes: nrfA [EC55989_4565] and nrfB [EC55989_4566] and nrfC [EC55989_4567] and nrfD [EC55989_4568]
   Rhea 29157, 29155; MetaNetX MNXR102064

9. Nitrite Reductase (Menaquinole-8, periplasm) (NTRIR4pp)
   2 H+ [periplasm] + 3 Menaquinol 8 [cytosol] + Nitrite [periplasm] => 2 H2O [periplasm] + 3 Menaquinone 8 [cytosol] + Ammonium [periplasm]
   Genes: nrfA [EC55989_4565] and nrfB [EC55989_4566] and nrfC [EC55989_4567] and nrfD [EC55989_4568]
   Rhea 29164, 29166; MetaNetX MNXR102065

10. Nitrate reductase (Menaquinol-8) (periplasm) (NO3R2bpp), EC 1.7.99.4
   Menaquinol 8 [cytosol] + Nitrate [periplasm] => H2O [periplasm] + Menaquinone 8 [cytosol] + Nitrite [periplasm]
   Genes: (napB [EC55989_2456] and napA [EC55989_2460]) and napC [EC55989_2455]
   MetaNetX MNXR101989

11. Phenethylamine oxidase (PEAMNOpp), EC 1.4.3.4, 1.4.3.22, 1.4.3.21, 1.4.3.6
   H2O + O2 + Phenethylamine => Hydrogen peroxide + Ammonium + Phenylacetaldehyde  (periplasm)
   Genes: tynA [EC55989_1522]
   Rhea 25268, 25267; KEGG R02613; MetaNetX MNXR102461

12. Tyramine:oxygen oxidoreductase(deaminating)(flavin-containing) (periplasm) (TYROXDApp), EC 1.4.3.4, 1.4.3.22, 1.4.9.2, 1.4.3.21, 1.4.99.4
   H2O + O2 + Tyramine => 4-Hydroxyphenylacetaldehyde + Hydrogen peroxide + Ammonium  (periplasm)
   Genes: tynA [EC55989_1522]
   Rhea 30593, 30594; KEGG R02382; MetaNetX MNXR104996

13. Ureidoglycolate hydrolase (UGLYCH), EC 3.5.3.19, 3.5.1.116
   H2O + 2 H+ + (-)-Ureidoglycolate => CO2 + Glyoxylate + 2 Ammonium  (cytosol)
   Genes: allA [EC55989_0520]
   Rhea 19811, 19810; KEGG R00469; MetaNetX MNXR105091